MNXR112154: 2-(3'-methylthio)pentylmalate hydroxymutase

Reaction: 2-(5'-Methylthio)pentylmalic acid = 3-(5'-Methylthio)pentylmalic acid
Mass and charge balanced.
Compounds:
- 2-(5'-Methylthio)pentylmalic acid (MNXM5448; chebi:80969), C10H18O5S, charge 0, SMILES CSCCCCCC(O)(CC(=O)O)C(=O)O
- 3-(5'-Methylthio)pentylmalic acid (MNXM5506; chebi:80970), C10H18O5S, charge 0, SMILES CSCCCCCC(C(=O)O)C(O)C(=O)O
EC numbers: 4.2.1.170 (2-(omega-methylthio)alkylmalate dehydratase); 5.4.4.-

The same reaction in each source database:
- KEGG R08634 (2-(3'-methylthio)pentylmalate hydroxymutase): 2-(5'-Methylthio)pentylmalic acid <=> 3-(5'-Methylthio)pentylmalic acid
- MetaCyc RXNQT-4170: 2-[(5'-methylsulfanyl)pentyl]malate => 3-[(5'-methylsulfanyl)pentyl]malate
- ModelSEED rxn14278 (2-(3'-methylthio)pentylmalate hydroxymutase; R08634): 2-(5'-Methylthio)pentylmalate = 3-(5'-Methylthio)pentylmalate
